Oliveira2022 - GSM Model of the Xylella fastidiosa’s_iMS508 (BioModels MODEL2205020002): Drains pathway
Organism: Xylella fastidiosa
94 reactions.

Boundary reactions, extracellular, leaves the system: Ecgonine methyl ester; 5-Fluorouridine triphosphate; L-Threonine; 5-Fluorodeoxyuridine diphosphate; Succinate; ADP; Formate; Nitrate; Fumarate; Cocaine; L-Leucine; L-Aspartate; L-Glutamate; D-Galacturonate; Polyvinyl alcohol; Benzoate; 5-Fluorouridine diphosphate; 2-Oxoglutarate; Acetate; 5-Fluorodeoxyuridine triphosphate; L-Alanine; Oxidized polyvinyl alcohol; Acetylhydrazine; Chitobiose; 5\'-Deoxy-5-fluorocytidine; (S)-Malate; D-Ribose; L-Ornithine; Hydrogen sulfide; L-Cysteine; L-Proline; Hydrazine; 4-Amino-1-piperidinecarboxylic acid; L-Methionine; Capecitabine; Isonicotinic acid; N-Acetyl-L-aspartate; 1-Pentanol; D-Glyceraldehyde; Citrate; NPC; Glycolaldehyde; Irinotecan; Glycine; LesA; Ferricytochrome c; L-Histidine; L-Lysine; Isoniazid; D-Mannose; Diphosphate; L-Asparagine; L-Phenylalanine; Nitrite; L-Tryptophan; L-Glutamine; alpha,alpha-Trehalose; L-Isoleucine; Selenite; D-Glucosamine; N-Acetylaspartylglutamylglutamate; Ferrocytochrome c; Glycerol; N-Acetylaspartylglutamate; L-Serine; Selenate; Chitin; D-Galactose; N-Acetylisoniazid; Pectate; L-Tyrosine; L-Arginine; ATP; Fastidian Gum; Fe3+; 1,4\'-Bipiperidine-1\'-carboxylic acid; SN-38; HCO3-; Pyruvate; D-Fructose; L-Valine.
Boundary reactions, extracellular, both ways: H2O; Fe2+; CO2; Oxygen; Ammonia; H+; D-Glucose; Sulfate; Orthophosphate.
Boundary reactions, cytoplasmic, leaves the system: Coupled Biomass; e-Biomass; Xanthomonadin; S-Adenosyl-4-methylthio-2-oxobutanoate.